Category: Fetal Cerebral Ventriculomegaly
Organism: Homo sapiens
Source: DisGeNet, disease

Members (5):
- CCDC88C, CRPPA, HYDIN, IFT122, SIN3A